2-(3-methylbut-2-enyl)-3,4-didehydro-1,2-dihydro-psi,psi-caroten-1-ol (cpd33891) in ModelSEED biochemistry

formula C45H64O, charge 0, mass 621.0; SMILES CC(C)=CCC/C(C)=C/C=C/C(C)=C/C=C/C(C)=C/C=C/C=C(C)/C=C/C=C(C)/C=C/C=C(C)/C=C/[C@H](CC=C(C)C)C(C)(C)O; InChIKey KMABSCJZIWNFFA-MBGUUZMHSA-N

Synonyms: (3S,4E,6E,8E,10E,12E,14E,16E,18E,20E,22E,24E,26E)-2,6,10,14,19,23,27,31-octamethyl-3-(3-methylbut-2-en-1-yl)dotriaconta-4,6,8,10,12,14,16,18,20,22,24,26,30-tridecaen-2-ol; isopentenyldehydrorhodopin

MetaCyc CPD-18006; ChEBI 87162

Formed in:
- Acceptor + C.p.482 <=> Donor-H2 + 2-(3-methylbut-2-enyl)-3,4-didehydro-1,2-dihydro-psi,psi-caroten-1-ol (rxn48162)
- Sulfur-Acceptors + C.p.482 <=> 2 H+ + Donor-H2 + 2-(3-methylbut-2-enyl)-3,4-didehydro-1,2-dihydro-psi,psi-caroten-1-ol (rxn52379)
Consumed in:
- H2O + DMAPP + 2-(3-methylbut-2-enyl)-3,4-didehydro-1,2-dihydro-psi,psi-caroten-1-ol => PPi + dihydrobisanhydrobacterioruberin (rxn47034)